Causal activity model. Organism: Mus musculus.

1. activity of Firre [mutant phenotype: PMID 31723143]
   is causally upstream of or within hemopoiesis [mutant phenotype: PMID 31723143]
2. activity of Firre [direct assay: PMID 31723143]
   is causally upstream of or within response to lipopolysaccharide [direct assay: PMID 31723143]
3. activity of Firre [direct assay: PMID 31723143]
   is causally upstream of or within cytokine production [direct assay: PMID 31723143]
4. activity of Firre [mutant phenotype: PMID 31723143]
   is causally upstream of or within chromosome organization [mutant phenotype: PMID 31723143]
5. activity of Firre [mutant phenotype: PMID 31723143]
   is causally upstream of or within gene expression [mutant phenotype: PMID 31723143]
6. activity of Firre [mutant phenotype: PMID 31723143]
   is causally upstream of or within immune response [mutant phenotype: PMID 31723143]

Gene products: Firre

Model: Firre mouse PMID:31723143